Caption: Low cardiac phosphofructokinase activity promotes channeling of glucose-derived carbon to form AICAR. (A) Metabolite isotopologue abundances for intermediates in the pentose phosphate and purine biosynthetic pathways in hearts of GlycoLo, WT, and GlycoHi mice. (B) Schematic of 13C6-glucose-derived carbon incorporation into AICAR biosynthesis. n = 4–5 hearts per group,*p < 0.05, **p < 0.01, ***p < 0.001, ****p < 0.0001, two-way ANOVA with Tukey’s multiple comparison test.
Paper: In vivo deep network tracing reveals phosphofructokinase-mediated coordination of biosynthetic pathway activity in the myocardium. Kyle L. Fulghum, et al. J Mol Cell Cardiol. ;162:32-42. PMC8766935, F6
Pathway figure: In vivo deep network tracing reveals phosphofructokinase-mediated coordination of biosynthetic pathway activity in the myocardium
